Protein MRVI1 (gene MRVI1, UniProt Q9Y6F6, HMDBP07818, locus 11p15); also called Inositol 1,4,5-triphosphate receptor-associated cGMP kinase substrate, JAW1-related protein MRVI1

Organism: Homo sapiens
Location: Cytoplasm; perinuclear region; Membrane; Single-pass membrane protein (Potential); Sarcoplasmic reticulum
Specific function: Play a role as NO/PRKG1-dependent regulator of IP3- induced calcium release; its phosphorylation by PRKG1 inhibits bradykinin and IP3-induced calcium release from intracellular stores. Recruits PRKG1 to the endoplasmic reticulum and may mediate the assembly of PRKG1 and ITPR1 in a macrocomplex. Involved in PRKG1 signaling cascade leading to inhibition of platelet activation and aggregation. Mediates also NO-dependent inhibition of calcium signaling in gastrointestinal smooth muscle contributing to NO-dependent relaxation
Domains: MRVI1 (PF05781)

Associated metabolites:
Calcium; Bradykinin

References:
PMID 14702039, PMID 16554811, PMID 16990611, PMID 10321731, PMID 14729908, PMID 17312387